linsidomine
Ovis aries, Comparative Toxicogenomics Database, MeSH C002385

Linsidomine results in decreased activity of protein alternative form:
- PRKG1 (PMID 21351102)

Linsidomine results in increased metabolism of protein alternative form:
- PRKG1 (PMID 21351102)
